TRB (Homo sapiens): relations recorded in Comparative Toxicogenomics Database

TRB is affected by 17beta-estradiol [PMID 15223131]; benzene [PMID 14673790].